Organism: Pseudomonas aeruginosa PAO1
General function: protein secretion

Gene Ontology:
Process: protein secretion

Protein: RcpA RcpA (rcpA, PA4304); also called xqhC; rcpA